EC 4.3.1.17: L-serine ammonia-lyase (BRENDA) (part 2 of 4)
Reaction: 2-aminoprop-2-enoate = 2-iminopropanoate

Activators (+):
- the enzyme is inactive in crude extract and can be activated with iron and dithiothreitol. The activation requires oxygen, and is inhibited by free radical scavengers and by diethylenentriamine pentaacetic acid, which prevents Fe cycling; Escherichia coli [Newman 1990]
- ATP; Mus musculus [Foltyn 2005]
- leucine (excess leucine intake strongly induces SDH activity in the liver but not in the kidney); Rattus norvegicus [Zhong 2007]
- sulfhydryl reagents (required); Clostridium acidi-urici [Sagers 1971]

Inhibitors (-):
- NaBH4 has no effect; Acetoanaerobium sticklandii [Zinecker 1998]
- TcdB is not inhibited by isoleucine; Geobacter sulfurreducens [Risso 2008]
- not inhibitory: L-alanine; Escherichia coli [Cicchillo 2004]
- 1,10-phenanthroline; Escherichia coli, Acetoanaerobium sticklandii [Newman 1980, Zinecker 1998]
- 1,10-phenanthroline (no effect); Peptoniphilus asaccharolyticus [Grabowski 1991]
- 2-oxobutyrate (20 mM: 49.3% inhibition, not reversed by 5 mM AMP); Entamoeba histolytica [Husain 2010]
- AlK(SO4)2; Escherichia coli [Newman 1980]
- ammonia (product inhibition, noncompetitive); Legionella pneumophila [Xu 2011]
- ATP; Entamoeba histolytica [Husain 2010]
- ATP (inhibitory to L-serine O-sulfate dehydration reaction, activating for racemization reraction); Mus musculus [Neidle 2002]
- Co2+ (inhibition); Bacillus subtilis, Legionella pneumophila [Chen 2012]
- Co2+ (inhibition of both activities); Mus musculus [Strisovsky 2003]
- Cu2+ (inhibition of both activities); Mus musculus [Strisovsky 2003]
- CuCl2 (0.7 mM, 50% inhibition); Escherichia coli [Newman 1980]
- D-His; Escherichia coli [Newman 1990]
- D-Ser; Escherichia coli, Corynebacterium sp., Anaerotignum propionicum [Newman 1980, Morikawa 1974, Hofmeister 1993]
- D-Ser (competitive); Arthrobacter globiformis, Acetoanaerobium sticklandii [Gannon 1977a, Zinecker 1998]
- D-serine (100 mM, 40% inhibition); Campylobacter jejuni [Velayudhan 2004]
- D-serine (competitive); Escherichia coli, Legionella pneumophila [Cicchillo 2004, Xu 2011]
- EDTA; Acetoanaerobium sticklandii [Zinecker 1998]
- EDTA (inhibition of both activities); Mus musculus [Strisovsky 2003]
- EDTA (no effect); Peptoniphilus asaccharolyticus [Grabowski 1991]
- ethanolamine; Escherichia coli, Peptoniphilus asaccharolyticus [Newman 1980, Grabowski 1991]
- Fe2+ (slight inhibition of both activities); Mus musculus [Strisovsky 2003]
- Gly; Corynebacterium glyciniphilum, Peptoniphilus asaccharolyticus [Kubota 1989, Grabowski 1991]
- glycylglycine; Peptoniphilus asaccharolyticus [Grabowski 1991]
- glyoxylate (20 mM: 54.1% inhibition, not reversed by 5 mM AMP); Entamoeba histolytica [Husain 2010]
- HgCl2; Arthrobacter globiformis [Gannon 1977a]
- homocysteine (noncompetitive with respect to substrate, competitive with regard to pyridoxal 5'-phosphate); Rattus norvegicus [Pestana 1971]
- hydroxylamine; Homo sapiens [Porter 1974]
- imidazole; Escherichia coli [Newman 1990]
- L-Ala; Rattus norvegicus, Corynebacterium sp. [Yeung 1980, Morikawa 1974]
- L-alanine; Escherichia coli [Cicchillo 2004]
- L-Cys; Corynebacterium sp., Corynebacterium glyciniphilum, Acetoanaerobium sticklandii, Anaerotignum propionicum [Morikawa 1974, Kubota 1989, Zinecker 1998, Hofmeister 1993]
- L-Cys (competitive); Arthrobacter globiformis, Peptoniphilus asaccharolyticus [Gannon 1977a, Grabowski 1991]
- L-cysteine (50 mM, 95% inhibition); Campylobacter jejuni [Velayudhan 2004]
- L-cysteine (competitive); Escherichia coli, Entamoeba histolytica, Legionella pneumophila [Cicchillo 2004, Husain 2010, Xu 2011]
- L-His; Escherichia coli [Newman 1990]
- L-Thr (competitive); Ligilactobacillus murinus [Farias 1985]
- L-threonine (100 mM, 56% inhibition); Campylobacter jejuni [Velayudhan 2004]
- L-Trp; Corynebacterium sp., Corynebacterium glyciniphilum [Morikawa 1974, Kubota 1989]
- L-Val; Corynebacterium glyciniphilum [Kubota 1989]
- MnCl2; Corynebacterium glyciniphilum [Kubota 1989]
- NH4Cl (significant fall in the serine-dehydratase expression during experimental chronic acidosis, acidosis is induced by ingestion of 0.28 M ammonium chloride solution); Rattus norvegicus [Lopez-Flores 2006]
- Ni2+ (inhibition); Bacillus subtilis, Legionella pneumophila [Chen 2012]
- Ni2+ (slight inhibition of both activities); Mus musculus [Strisovsky 2003]
- oxygen (bsLSD is highly sensitive to oxygen); Bacillus subtilis [Chen 2012]
- oxygen (lpLSD is weakly sensitive to oxygen); Legionella pneumophila [Chen 2012]
- PCMB; Peptoniphilus asaccharolyticus [Grabowski 1991]
- PCMB (NH4+ protects); Rattus norvegicus [Hoshino 1972]
- pyruvate (20 mM: 45.3% inhibition, not reversed by 5 mM AMP); Entamoeba histolytica [Husain 2010]
- pyruvate (competitive); Ligilactobacillus murinus [Farias 1985]
- pyruvate (product inhibition, competitive); Legionella pneumophila [Xu 2011]
- Zn2+ (inhibition of both activities); Mus musculus [Strisovsky 2003]
- ZnSO4; Escherichia coli [Newman 1980]

Ki:
- 0.1 mM for L-cysteine (pH 7.0, temperature not specified in the publication); Legionella pneumophila [Xu 2011]
- 0.7 mM for CuCl2; Escherichia coli [Newman 1980]
- 0.9 mM for L-alanine (pH 8.0, 37°C); Escherichia coli [Cicchillo 2004]
- 1.1 mM for L-cysteine (substrate L-serine); Entamoeba histolytica [Husain 2010]
- 1.41 mM for D-serine (pH 8.0, 37°C); Escherichia coli [Cicchillo 2004]
- 10 mM for D-serine (pH 7.0, temperature not specified in the publication); Legionella pneumophila [Xu 2011]
- 2.2 mM for L-cysteine (substrate L-threonine); Entamoeba histolytica [Husain 2010]

IC50:
- 10 mM for ATP; Entamoeba histolytica [Husain 2010]

KM:
- 0.00258 mM for L-serine (pH 7, temperature not specified in the publication, Vmax: 11.7/min/mg); Mycolicibacterium smegmatis [Rybniker 2011]
- 0.27 mM for L-serine; Aspergillus terreus [Elzainy 2006a]
- 0.49 mM for L-serine O-sulfate (pH 8.0, 37°C, presence of 1 mM ATP, elimination reaction); Mus musculus [Strisovsky 2005]
- 0.5 mM for L-threonine; Aspergillus terreus [Elzainy 2006a]
- 0.8 mM for L-Ser; Peptoniphilus asaccharolyticus [Grabowski 1991]
- 1.7 mM for L-serine (pH 7.0, temperature not specified in the publication, mutant enzyme T57A); Legionella pneumophila [Xu 2016]
- 10 mM for L-serine (wild-type, alpha,beta-elimination, presence of ATP, pH 7.4, 37°C); Mus musculus [Foltyn 2005]
- 10.6 mM for L-serine (pH 7, temperature not specified in the publication); Bacillus subtilis [Chen 2012]
- 100 mM for L-Ser (without NH4+); Rattus norvegicus [Hoshino 1972]
- 11 mM for L-serine (mutant Q155D, alpha,beta-elimination, presence of ATP, pH 7.4, 37°C); Mus musculus [Foltyn 2005]
- 12 mM for D-serine (mutant Q155D, alpha,beta-elimination, presence of ATP, pH 7.4, 37°C); Mus musculus [Foltyn 2005]
- 123.3 mM for L-serine (control); Rattus norvegicus [Lopez-Flores 2006]
- 13.2 mM for threonine (cSDH-hSDH); Homo sapiens [Ogawa 2006]
- 13.5 mM for L-serine; Entamoeba histolytica [Husain 2010]
- 13.6 mM for L-serine (pH 7, temperature not specified in the publication, 100 mM KCl); Bacillus subtilis [Chen 2012]
- 130 mM for L-Thr (in presence and in absence of 20 mM NH4Cl); Rattus norvegicus [Hoshino 1972]
- 14.5 mM for D-serine (pH 8.0, 37°C, presence of 1 mM ATP, racemization reaction); Mus musculus [Strisovsky 2005]
- 14.6 mM for L-serine; Campylobacter jejuni [Velayudhan 2004]
- 14.9 mM for threonine (hSDH -Pro); Homo sapiens [Ogawa 2006]
- 158.8 mM for L-serine (effect of chronic acidosis); Rattus norvegicus [Lopez-Flores 2006]
- 17.8 mM for L-Ser (mutant C304A, pH 7.0, temperature not specified in the publication); Legionella pneumophila [Xu 2011]
- 177 mM for L-serine (pH 7.4, 25°C); Rattus norvegicus [Lopez-Flores 2005]
- 182 mM for L-serine (pH 7.4, 25°C, animals treated with thioacetamide for 97 days); Rattus norvegicus [Lopez-Flores 2005]
- 189 mM for L-serine (pH 7.0, temperature not specified in the publication, mutant enzyme T446A); Legionella pneumophila [Xu 2016]
- 2 mM for L-Ser (wild-type, pH 7.0, temperature not specified in the publication); Legionella pneumophila [Xu 2011]
- 2 mM for L-serine (pH 7.0, temperature not specified in the publication, mutant enzyme S17A); Legionella pneumophila [Xu 2016]
- 2 mM for L-serine (pH 7.0, temperature not specified in the publication, native enzyme); Legionella pneumophila [Xu 2016]
- 2.2 mM for L-Ser (mutant C183A, pH 7.0, temperature not specified in the publication); Legionella pneumophila [Xu 2011]
- 2.3 mM for L-serine (pH 7.0, temperature not specified in the publication, mutant enzyme E457A); Legionella pneumophila [Xu 2016]
- 2.67 mM for L-serine (pH 8.0, 37°C); Escherichia coli [Cicchillo 2004]
- 2.7 mM for L-Ser (mutant C226A, pH 7.0, temperature not specified in the publication); Legionella pneumophila [Xu 2011]
- 24.4 mM for L-serine (pH 7.0, temperature not specified in the publication, mutant enzyme H19A); Legionella pneumophila [Xu 2016]
- 25.5 mM for L-serine (pH 7, temperature not specified in the publication, 300 mM KCl); Bacillus subtilis [Chen 2012]
- 29.2 mM for L-serine (pH 7, temperature not specified in the publication, 500 mM KCl); Bacillus subtilis [Chen 2012]
- 3 mM for L-Ser (mutant C221A, pH 7.0, temperature not specified in the publication); Legionella pneumophila [Xu 2011]
- 3-3.2 mM for L-serine (pH 7.0, temperature not specified in the publication, mutant enzyme H124A/N126A); Legionella pneumophila [Xu 2016]
- 3.1 mM for L-serine (pH 7.0, temperature not specified in the publication, mutant enzyme T290A); Legionella pneumophila [Xu 2016]
- 3.1 mM for threonine (cSDH); Homo sapiens [Ogawa 2006]
- 3.2 mM for D-serine (pH 8.0, 37°C, presence of 1 mM ATP, elimination reaction); Mus musculus [Strisovsky 2005]
- 3.5 mM for L-serine (pH 7.0, temperature not specified in the publication, mutant enzyme S53A); Legionella pneumophila [Xu 2016]
- 3.5 mM for threonine (cSDH +Pro); Homo sapiens [Ogawa 2006]
- 3.8 mM for L-serine (pH 8.0, 37°C, presence of 1 mM ATP, racemization reaction); Mus musculus [Strisovsky 2005]
- 30 mM for L-serine (pH 8.0, 37°C, racemization reaction); Mus musculus [Strisovsky 2003]
- 30.7 mM for serine (cSDH L287V); Homo sapiens [Ogawa 2006]
- 32.2 mM for serine (cSDH); Homo sapiens [Ogawa 2006]
- 34.5 mM for serine (cSDH +Pro); Homo sapiens [Ogawa 2006]
- 35.7 mM for serine (hSDH -Pro); Homo sapiens [Ogawa 2006]
- 4 mM for L-serine (pH 8.0, 37°C, presence of 1 mM ATP, elimination reaction); Mus musculus [Strisovsky 2005]
- 4.2 mM for threonine (cSDH L287V); Homo sapiens [Ogawa 2006]
- 4.3 mM for L-serine (pH 7, temperature not specified in the publication); Legionella pneumophila [Grant 2012]
- 4.7 mM for L-serine (pH 7.0, temperature not specified in the publication, mutant enzyme T20A); Legionella pneumophila [Xu 2016]
- 4.8 mM for L-serine (anaerobically isolated enzyme, pH 8.0); Escherichia coli [Burman 2004]
- 420 mM for L-Ser; Escherichia coli [Newman 1980]
- 44.4 mM for serine (cSDH-hSDH); Homo sapiens [Ogawa 2006]
- 45 mM for L-serine (pH 8.3, 37°C); Rattus norvegicus [Kashii 2005]
- 49 mM for D-serine (pH 8.0, 37°C, racemization reaction); Mus musculus [Strisovsky 2003]
- 5 mM for L-Ser; Anaerotignum propionicum [Hofmeister 1993]
- 5.1 mM for L-serine (51°C, pH 7.6); Paracoccus seriniphilus [Laroche 2003]
- 5.1 mM for L-serine (pH 7, temperature not specified in the publication); Legionella pneumophila [Chen 2012]
- 50 mM for L-serine (pH 8.3, 37°C); Homo sapiens [Kashii 2005]
- 50 mM for L-threonine (37°C, pH 8.3, recombinant SDH); Rattus norvegicus [Ogawa 1999]
- 55 mM for D-threonine (wild-type, alpha,beta-elimination, presence of ATP, pH 7.4, 37°C); Mus musculus [Foltyn 2005]
- 57 mM for L-threonine (pH 8.3, 37°C); Rattus norvegicus, Homo sapiens [Kashii 2005]
- 59.5 mM for threonine (hSDH); Homo sapiens [Ogawa 2006]
- 6.9 mM for L-Ser (mutant C458A, pH 7.0, temperature not specified in the publication); Legionella pneumophila [Xu 2011]
- 6.9 mM for L-serine (pH 7.0, temperature not specified in the publication, mutant enzyme C458A); Legionella pneumophila [Xu 2016]
- 60 mM for D-threonine (mutant Q155D, alpha,beta-elimination, presence of ATP, pH 7.4, 37°C); Mus musculus [Foltyn 2005]
- 65 mM for L-Ser; Limosilactobacillus fermentum [Farias 1991]
- 67 mM for L-serine (37°C, pH 8.3, recombinant SDH); Rattus norvegicus [Ogawa 1999]
- 67.3 mM for serine (hSDH); Homo sapiens [Ogawa 2006]
- 7 mM for L-Ser; Arthrobacter globiformis [Gannon 1977a]
- 7.3 mM for L-threonine; Entamoeba histolytica [Husain 2010]
- 7.8 mM for L-Ser; Clostridium acidi-urici [Sagers 1971]
- 70 mM for L-Ser; Rattus norvegicus [Grillo 1973]
- 75 mM for D-serine (pH 8.0, 37°C, elimination reaction); Mus musculus [Strisovsky 2003]
- 75 mM for L-Ser (in presence of 20 mM NH4Cl); Rattus norvegicus [Hoshino 1972]
- 75 mM for L-serine (pH 8.0, 37°C, elimination reaction); Mus musculus [Strisovsky 2003]
- 8.33 mM for L-Ser; Ligilactobacillus murinus [Farias 1985]
- 8.5 mM for D-serine (wild-type, alpha,beta-elimination, pH 7.4, 37°C); Mus musculus [Foltyn 2005]
- 9 mM for D-serine (wild-type, alpha,beta-elimination, presence of ATP, pH 7.4, 37°C); Mus musculus [Foltyn 2005]
- 9 mM for L-serine (wild-type, alpha,beta-elimination, pH 7.4, 37°C); Mus musculus [Foltyn 2005]

kcat:
- 0.0033 s-1 for D-serine (wild-type, pH 7.4, 37°C); Mus musculus [Foltyn 2005]
- 0.012 s-1 for D-serine (mutant Q155D, alpha,beta-elimination, presence of ATP, pH 7.4, 37°C); Mus musculus [Foltyn 2005]
- 0.028 s-1 for D-threonine (mutant Q155D, alpha,beta-elimination, presence of ATP, pH 7.4, 37°C); Mus musculus [Foltyn 2005]
- 0.033 s-1 for L-serine (mutant Q155D, presence of ATP, pH 7.4, 37°C); Mus musculus [Foltyn 2005]
- 0.033 s-1 for L-serine (wild-type, alpha,beta-elimination, pH 7.4, 37°C); Mus musculus [Foltyn 2005]
- 0.042 s-1 for D-serine (wild-type, alpha,beta-elimination, presence of ATP, pH 7.4, 37°C); Mus musculus [Foltyn 2005]
- 0.166 s-1 for L-serine (wild-type, alpha,beta-elimination, presence of ATP, pH 7.4, 37°C); Mus musculus [Foltyn 2005]
- 0.3 s-1 for D-threonine (wild-type, alpha,beta-elimination, presence of ATP, pH 7.4, 37°C); Mus musculus [Foltyn 2005]
- 0.49 s-1 for L-serine O-sulfate (pH 8.0, 37°C, presence of 1 mM ATP, elimination reaction); Mus musculus [Strisovsky 2005]
- 10.5 s-1 for L-threonine (pH 8.0, 37°C, presence of 1 mM ATP, elimination reaction); Mus musculus [Strisovsky 2005]
- 112 s-1 for L-serine (pH 7.0, temperature not specified in the publication, mutant enzyme H124A/N126A); Legionella pneumophila [Xu 2016]
- 12 s-1 for L-serine (pH 7, temperature not specified in the publication); Bacillus subtilis [Chen 2012]
- 14.5 s-1 for D-serine (pH 8.0, 37°C, presence of 1 mM ATP, racemization reaction); Mus musculus [Strisovsky 2005]
- 181 s-1 for L-serine (pH 7.0, temperature not specified in the publication, mutant enzyme T20A); Legionella pneumophila [Xu 2016]
- 184 s-1 for L-serine (pH 7, temperature not specified in the publication, 100 mM KCl); Bacillus subtilis [Chen 2012]
- 2.6 s-1 for beta-chloro-L-alanine (pH 8.0, 37°C, presence of 1 mM ATP, elimination reaction); Mus musculus [Strisovsky 2005]
- 201 s-1 for L-serine (pH 7.0, temperature not specified in the publication, mutant enzyme S53A); Legionella pneumophila [Xu 2016]
- 249 s-1 for L-serine (pH 7.0, temperature not specified in the publication, mutant enzyme E457A); Legionella pneumophila [Xu 2016]
- 286 s-1 for L-serine (pH 7, temperature not specified in the publication); Legionella pneumophila [Chen 2012]
- 3 s-1 for L-serine; Entamoeba histolytica [Husain 2010]
- 3.2 s-1 for D-serine (pH 8.0, 37°C, presence of 1 mM ATP, elimination reaction); Mus musculus [Strisovsky 2005]
- 3.8 s-1 for L-serine (pH 8.0, 37°C, presence of 1 mM ATP, racemization reaction); Mus musculus [Strisovsky 2005]
- 31 s-1 for L-serine (pH 7.0, temperature not specified in the publication, mutant enzyme H19A); Legionella pneumophila [Xu 2016]
- 31 s-1 for L-threo-3-hydroxyaspartate (pH 8.0, 37°C, presence of 1 mM ATP, elimination reaction); Mus musculus [Strisovsky 2005]
- 323 s-1 for L-Ser (mutant C304A, pH 7.0, temperature not specified in the publication); Legionella pneumophila [Xu 2011]
- 330 s-1 for L-Ser (wild-type, pH 7.0, temperature not specified in the publication); Legionella pneumophila [Xu 2011]
- 330 s-1 for L-serine (pH 7.0, temperature not specified in the publication, native enzyme); Legionella pneumophila [Xu 2016]
- 356 s-1 for L-serine (pH 7.0, temperature not specified in the publication, mutant enzyme T446A); Legionella pneumophila [Xu 2016]
- 359 s-1 for L-Ser (mutant C221A, pH 7.0, temperature not specified in the publication); Legionella pneumophila [Xu 2011]
- 4 s-1 for L-serine (pH 8.0, 37°C, presence of 1 mM ATP, elimination reaction); Mus musculus [Strisovsky 2005]
- 4.07 s-1 for L-serine (pH 7.0, temperature not specified in the publication, mutant enzyme T290A); Legionella pneumophila [Xu 2016]
- 436 s-1 for L-serine (pH 8.0, 37°C); Escherichia coli [Cicchillo 2004]
- 465 s-1 for L-serine (pH 7, temperature not specified in the publication, 300 mM KCl); Bacillus subtilis [Chen 2012]
- 467 s-1 for L-Ser (mutant C226A, pH 7.0, temperature not specified in the publication); Legionella pneumophila [Xu 2011]
- 5.2 s-1 for L-threonine; Entamoeba histolytica [Husain 2010]
- 506 s-1 for L-Ser (mutant C183A, pH 7.0, temperature not specified in the publication); Legionella pneumophila [Xu 2011]
- 512 s-1 for L-Ser (mutant C458A, pH 7.0, temperature not specified in the publication); Legionella pneumophila [Xu 2011]
- 512 s-1 for L-serine (pH 7.0, temperature not specified in the publication, mutant enzyme C458A); Legionella pneumophila [Xu 2016]
- 544 s-1 for L-serine (anaerobically isolated enzyme, pH 8.0); Escherichia coli [Burman 2004]
- 585 s-1 for L-serine (pH 7, temperature not specified in the publication, 500 mM KCl); Bacillus subtilis [Chen 2012]
- 67 s-1 for L-serine (pH 7.0, temperature not specified in the publication, mutant enzyme S17A); Legionella pneumophila [Xu 2016]
- 8.8 s-1 for L-serine (pH 7.0, temperature not specified in the publication, mutant enzyme T57A); Legionella pneumophila [Xu 2016]

kcat/KM:
- 0.2 mM-1 s-1 for L-serine; Entamoeba histolytica [Husain 2010]
- 0.7 mM-1 s-1 for L-threonine; Entamoeba histolytica [Husain 2010]
- 1 mM-1 s-1 for L-serine (pH 7, temperature not specified in the publication); Bacillus subtilis [Chen 2012]
- 1.3 mM-1 s-1 for L-serine (pH 7.0, temperature not specified in the publication, mutant enzyme H19A); Legionella pneumophila [Xu 2016]
- 1.3 mM-1 s-1 for L-serine (pH 7.0, temperature not specified in the publication, mutant enzyme T290A); Legionella pneumophila [Xu 2016]
- 1.8 mM-1 s-1 for L-serine (pH 7.0, temperature not specified in the publication, mutant enzyme T446A); Legionella pneumophila [Xu 2016]
- 108 mM-1 s-1 for L-serine (pH 7.0, temperature not specified in the publication, mutant enzyme E457A); Legionella pneumophila [Xu 2016]
- 120 mM-1 s-1 for L-Ser (mutant C221A, pH 7.0, temperature not specified in the publication); Legionella pneumophila [Xu 2011]
- 14 mM-1 s-1 for L-serine (pH 7, temperature not specified in the publication, 100 mM KCl); Bacillus subtilis [Chen 2012]
- 165 mM-1 s-1 for L-serine (pH 7.0, temperature not specified in the publication, mutant enzyme S16A); Legionella pneumophila [Xu 2016]
- 170 mM-1 s-1 for L-Ser (mutant C226A, pH 7.0, temperature not specified in the publication); Legionella pneumophila [Xu 2011]
- 170 mM-1 s-1 for L-Ser (wild-type, pH 7.0, temperature not specified in the publication); Legionella pneumophila [Xu 2011]
- 18 mM-1 s-1 for L-Ser (mutant C304A, pH 7.0, temperature not specified in the publication); Legionella pneumophila [Xu 2011]
- 18 mM-1 s-1 for L-serine (pH 7, temperature not specified in the publication, 300 mM KCl); Bacillus subtilis [Chen 2012]
- 20 mM-1 s-1 for L-serine (pH 7, temperature not specified in the publication, 500 mM KCl); Bacillus subtilis [Chen 2012]
- 230 mM-1 s-1 for L-Ser (mutant C183A, pH 7.0, temperature not specified in the publication); Legionella pneumophila [Xu 2011]
- 3.4 mM-1 s-1 for L-serine (pH 7.0, temperature not specified in the publication, mutant enzyme H124A/N126A); Legionella pneumophila [Xu 2016]
- 34 mM-1 s-1 for L-serine (pH 7.0, temperature not specified in the publication, mutant enzyme S17A); Legionella pneumophila [Xu 2016]
- 39 mM-1 s-1 for L-serine (pH 7.0, temperature not specified in the publication, mutant enzyme T20A); Legionella pneumophila [Xu 2016]
- 5.2 mM-1 s-1 for L-serine (pH 7.0, temperature not specified in the publication, mutant enzyme T57A); Legionella pneumophila [Xu 2016]
- 57 mM-1 s-1 for L-serine (pH 7, temperature not specified in the publication); Legionella pneumophila [Chen 2012]
- 57 mM-1 s-1 for L-serine (pH 7.0, temperature not specified in the publication, mutant enzyme S53A); Legionella pneumophila [Xu 2016]
- 74 mM-1 s-1 for L-Ser (mutant C458A, pH 7.0, temperature not specified in the publication); Legionella pneumophila [Xu 2011]
- 74 mM-1 s-1 for L-serine (pH 7.0, temperature not specified in the publication, mutant enzyme C458A); Legionella pneumophila [Xu 2016]

Specific activity:
- activity stain in polyacrylamide gels; Arthrobacter globiformis [Gannon 1977b]
- 0.0006 µmol/min/mg (kidney, diet 10% casein); Rattus norvegicus [Zhong 2007]
- 0.0006 µmol/min/mg (kidney, diet Leu); Rattus norvegicus [Zhong 2007]
- 0.0008 µmol/min/mg (kidney, diet 20% casein); Rattus norvegicus [Zhong 2007]
- 0.0008 µmol/min/mg (kidney, diet Ile); Rattus norvegicus [Zhong 2007]
- 0.0008 µmol/min/mg (kidney, diet Val); Rattus norvegicus [Zhong 2007]
- 0.01775 µmol/min/mg (effect of chronic acidosis); Rattus norvegicus [Lopez-Flores 2006]
- 0.034 µmol/min/mg (liver, diet Ile); Rattus norvegicus [Zhong 2007]
- 0.0365 µmol/min/mg (liver, diet 10% casein); Rattus norvegicus [Zhong 2007]
- 0.041 µmol/min/mg (strain DL-1); Geobacter sulfurreducens [Risso 2008]
- 0.0416 µmol/min/mg (liver, diet Val); Rattus norvegicus [Zhong 2007]
- 0.04264 µmol/min/mg (control); Rattus norvegicus [Lopez-Flores 2006]
- 0.1262 µmol/min/mg (liver, diet 20% casein); Rattus norvegicus [Zhong 2007]
- 0.1419 µmol/min/mg (liver, diet Leu); Rattus norvegicus [Zhong 2007]
- 0.262 µmol/min/mg; Corynebacterium glyciniphilum [Kubota 1989]
- 0.649 µmol/min/mg; Limosilactobacillus fermentum [Farias 1991]
- 110 µmol/min/mg; Corynebacterium sp. [Morikawa 1974]
- 115 µmol/min/mg (recombinant SdaA); Campylobacter jejuni [Velayudhan 2004]
- 116 µmol/min/mg (substrate L-threonine, pH 8.3, 37°C); Rattus norvegicus [Kashii 2005]
- 137 µmol/min/mg (substrate L-serine, pH 8.3, 37°C); Homo sapiens [Kashii 2005]
- 174.2 µmol/min/mg (isoenzyme II); Rattus norvegicus [Yeung 1980]
- 200 µmol/min/mg (substrate L-serine, pH 8.3, 37°C); Rattus norvegicus [Kashii 2005]
- 226.9 µmol/min/mg (isoenzyme I); Rattus norvegicus [Yeung 1980]
- 278.3 µmol/min/mg; Rattus norvegicus [Simon 1973]
- 307 µmol/min/mg (anaerobically isolated enzyme, pH 8.0); Escherichia coli [Burman 2004]
- 660 µmol/min/mg; Arthrobacter globiformis [Gannon 1977a]
- 7.35 µmol/min/mg (pH 7.5, 40°C); Rhizomucor miehei [Qin 2015]
- 96 µmol/min/mg (substrate L-threonine, pH 8.3, 37°C); Homo sapiens [Kashii 2005]

References:
[Porter 1974] Porter, P.N.; Grishaver, M.S.; Jones, O.W. Characterization of human cystathionine beta-synthase. Evidence for the identity of human L-serine dehydratase and cystathionine beta-synthase (1974), Biochim. Biophys. Acta, 364, 128-139.
[Farias 1985] Farias, M.E.; Strasser de Saad, A.M.; Pesce de Ruiz Holgado, A.A.; Oliver, G. Evidence for the presence of L-serine dehydratase in Lactobacillus murinus (1985), J. Gen. Appl. Microbiol., 31, 563-567.
[Newman 1980] Newman, E.B.; Kapoor, V. In vitro studies on L-serine deaminase activity of Escherichia coli K12 (1980), Can. J. Biochem., 58, 1292-1297.
[Yeung 1980] Yeung, Y.G.; Yeung, D. Comparative studies on threonine and serine dehydratases in rat liver (1980), Int. J. Biochem., 11, 161-164.
[Gannon 1977a] Gannon, F.; Bridgeland, E.S.; Jones, K.M. L-Serine dehydratase from Arthrobacter globiformis (1977), Biochem. J., 161, 345-355.
[Gannon 1977b] Gannon, F.; Jones, K.M. An activity stain for L-serine dehydratase in polyacrylamide gels (1977), Anal. Biochem., 79, 594-596.
[Grillo 1973] Grillo, M.A. Serine dehydratase in animal tissues (1973), Acta Vitaminol. Enzymol., 27, 51-61.
[Morikawa 1974] Morikawa, Y.; Nakamura, N.; Kimura, K. Purification and some properties of L-serine dehydratase of Corynebacterium sp. (1974), Agric. Biol. Chem., 38, 531-537.
[Simon 1973] Simon, D.; Hoshino, J.; Kroeger, H. L-Serine dehydratase from rat liver. Purification and some properties (1973), Biochim. Biophys. Acta, 321, 361-368.
[Hoshino 1972] Hoshino, J.; Simon, D.; Kroeger, H. Influence of monovalent cations on the activity of L-serine (L-threonine) dehydratase from rat liver (1972), Eur. J. Biochem., 27, 388-394.
[Sagers 1971] Sagers, R.D.; Carter, J.E. L-Serine dehydratase (Clostridium acidiurici) (1971), Methods Enzymol., 17B, 351-356.
[Pestana 1971] Pestana, A.; Sandoval, I.V.; Sols, A. Inhibition by homocysteine of serine dehydratase and other pyridoxal 5'-phosphate enzymes of the rat through cofactor blockage (1971), Arch. Biochem. Biophys., 146, 373-379.
[Kubota 1989] Kubota, K.; Yokozeki, K.; Ozaki, H. Effect of L-serine dehydratase activity onL-serine production by Corynebacterium glycinophilum and an examination of the properties of the enzyme (1989), J. Ferment. Bioeng., 67, 391-394.
[Farias 1991] Farias, M.E.; Strasser de Saad, A.M.; Pesce de Ruiz Holgado, A.A.; Oliver, G. Purification and properties of L-serine dehydratase from Lactobacillus fermentum ATCC 14931 (1991), Curr. Microbiol., 22, 205-211.
[Zinecker 1998] Zinecker, H.; Andreesen, J.R.; Pich, A. Partial purification of an iron-dependent L-serine dehydratase from Clostridium sticklandii (1998), J. Basic Microbiol., 38, 147-155.
[Hofmeister 1993] Hofmeister, A.E.M.; Grabowski, R.; Linder, D.; Buckel, W. L-Serine and L-threonine dehydratase from Clostridium propionicum. Two enzymes with different prosthetic groups (1993), Eur. J. Biochem., 215, 341-349.
[Grabowski 1991] Grabowski, R.; Buckel, W. Purification and properties of an iron-sulfur containing and pyridoxal-phosphate-independent L-serine dehydratase from Peptostreptococcus asaccharolyticus (1991), Eur. J. Biochem., 199, 89-94.
[Newman 1990] Newman, E.B.; Walker, C.; Ziegler-Skylakis, K. A possible mechanism for the in vitro activation of L-serine deaminase activity in Escherichia coli K12 (1990), Biochem. Cell Biol., 68, 723-728.
[Ogawa 1999] Ogawa, H.; Takasugawa, F.; Wakaki, K.; Kishi, H.; Eskandarian, M.R.; Kobayashi, M.; Date, T.; Huh, N.H.; Pitot, H.C. Rat liver serine dehydratase. Bacterial expression and two folding domains as revealed by limited proteolysis (1999), J. Biol. Chem., 274, 12855-12860.
[Laroche 2003] Laroche, M.; Pukall, R.; Ulber, R. Recovery and characterization of a L-serine dehydratase from the marine bacterium Paracoccus seriniphilus for the construction of bioanalytical systems (2003), Chem. -Ing. -Tech., 75, 146-149.
[Velayudhan 2004] Velayudhan, J.; Jones, M.A.; Barrow, P.A.; Kelly, D.J. L-serine catabolism via an oxygen-labile L-serine dehydratase is essential for colonization of the avian gut by Campylobacter jejuni (2004), Infect. Immun., 72, 260-268.
[Strisovsky 2005] Strisovsky, K.; Jiraskova, J.; Mikulova, A.; Rulisek, L.; Konvalinka, J. Dual substrate and reaction specificity in mouse serine racemase: identification of high-affinity dicarboxylate substrate and inhibitors and analysis of the beta-eliminase activity (2005), Biochemistry, 44, 13091-13100.
[Strisovsky 2003] Strisovsky, K.; Jiraskova, J.; Barinka, C.; Majer, P.; Rojas, C.; Slusher, B.S.; Konvalinka, J. Mouse brain serine racemase catalyzes specific elimination of L-serine to pyruvate (2003), FEBS Lett., 535, 44-48.
[Foltyn 2005] Foltyn, V.N.; Bendikov, I.; De Miranda, J.; Panizzutti, R.; Dumin, E.; Shleper, M.; Li, P.; Toney, M.D.; Kartvelishvily, E.; Wolosker, H. Serine racemase modulates intracellular D-serine levels through an alpha,beta-elimination activity (2005), J. Biol. Chem., 280, 1754-1763.
[Neidle 2002] Neidle, A.; Dunlop, D.S. Allosteric regulation of mouse brain serine racemase (2002), Neurochem. Res., 27, 1719-1724.
[Burman 2004] Burman, J.D.; Harris, R.L.; Hauton, K.A.; Lawson, D.M.; Sawers, R.G. The iron-sulfur cluster in the L-serine dehydratase TdcG from Escherichia coli is required for enzyme activity (2004), FEBS Lett., 576, 442-444.
[Kashii 2005] Kashii, T.; Gomi, T.; Oya, T.; Ishii, Y.; Oda, H.; Maruyama, M.; Kobayashi, M.; Masuda, T.; Yamazaki, M.; Nagata, T.; Tsukada, K.; Nakajima, A.; Tatsu, K.; Mori, H.; Takusagawa, F.; Ogawa, H.; Pitot, H.C. Some biochemical and histochemical properties of human liver serine dehydratase (2005), Int. J. Biochem. Cell Biol., 37, 574-589.
[Cicchillo 2004] Cicchillo, R.M.; Baker, M.A.; Schnitzer, E.J.; Newman, E.B.; Krebs, C.; Booker, S.J. Escherichia coli L-serine deaminase requires a [4Fe-4S] cluster in catalysis (2004), J. Biol. Chem., 279, 32418-32425.
[Lopez-Flores 2005] Lopez-Flores, I.; Barroso, J.B.; Valderrama, R.; Esteban, F.J.; Martinez-Lara, E.; Luque, F.; Peinado, M.A.; Ogawa, H.; Lupianez, J.A.; Peragon, J. Serine dehydratase expression decreases in rat livers injured by chronic thioacetamide ingestion (2005), Mol. Cell. Biochem., 268, 33-43.
[Lopez-Flores 2006] Lopez-Flores, I.; Peragon, J.; Valderrama, R.; Esteban, F.J.; Luque, F.; Peinado, M.A.; Aranda, F.; Lupianez, J.A.; Barroso, J.B. Downregulation in the expression of the serine dehydratase in the rat liver during chronic metabolic acidosis (2006), Am. J. Physiol., 291, R1295-R1302.
[Ogawa 2006] Ogawa, H.; Gomi, T.; Nishizawa, M.; Hayakawa, Y.; Endo, S.; Hayashi, K.; Ochiai, H.; Takusagawa, F.; Pitot, H.C.; Mori, H.; Sakurai, H.; Koizumi, K.; Saiki, I.; Oda, H.; Fujishita, T.; Miwa, T.; Maruyama, M.; Kobayashi, M. Enzymatic and biochemical properties of a novel human serine dehydratase isoform (2006), Biochim. Biophys. Acta, 1764, 961-971.
[Zhong 2007] Zhong, B.; Sakai, S.; Saeki, T.; Kanamoto, R. Excess leucine intake induces serine dehydratase in rat liver (2007), Biosci. Biotechnol. Biochem., 71, 2614-2617.
[Elzainy 2006a] Elzainy, T.A.; Hassan, M.M.; Ali, T.H. Occurrence of L-serine (L-threonine) deaminating enzyme in filamentous fungi (2006), J. Biol. Sci., 6, 564-571.
[Risso 2008] Risso, C.; Van Dien, S.J.; Orloff, A.; Lovley, D.R.; Coppi, M.V. Elucidation of an alternate isoleucine biosynthesis pathway in Geobacter sulfurreducens (2008), J. Bacteriol., 190, 2266-2274.
[Husain 2010] Husain, A.; Jeelani, G.; Sato, D.; Ali, V.; Nozaki, T. Characterization of two isotypes of L-threonine dehydratase from Entamoeba histolytica (2010), Mol. Biochem. Parasitol., 170, 100-104.
[Xu 2011] Xu, X.L.; Chen, S.; Grant, G.A. Kinetic, mutagenic, and structural homology analysis of L-serine dehydratase from Legionella pneumophila (2011), Arch. Biochem. Biophys., 515, 28-36.
[Chen 2012] Chen, S.; Xu, X.L.; Grant, G.A. Allosteric activation and contrasting properties of L-serine dehydratase types 1 and 2 (2012), Biochemistry, 51, 5320-5328.
[Grant 2012] Grant, G.A. Kinetic evidence of a noncatalytic substrate binding site that regulates activity in Legionella pneumophila L-serine dehydratase (2012), Biochemistry, 51, 6961-6967.
[Rybniker 2011] Rybniker, J.; Krumbach, K.; van Gumpel, E.; Plum, G.; Eggeling, L.; Hartmann, P. The cytotoxic early protein 77 of mycobacteriophage L5 interacts with MSMEG_3532, an L-serine dehydratase of Mycobacterium smegmatis (2011), J. Basic Microbiol., 51, 515-522.
[Qin 2015] Qin, Z.; Yan, Q.; Ma, Q.; Jiang, Z. Crystal structure and characterization of a novel L-serine ammonia-lyase from Rhizomucor miehei (2015), Biochem. Biophys. Res. Commun., 466, 431-437 .
[Xu 2016] Xu, X.L.; Grant, G.A. Mutagenic and chemical analyses provide new insight into enzyme activation and mechanism of the type 2 iron-sulfur L-serine dehydratase from Legionella pneumophila (2016), Arch. Biochem. Biophys., 596, 108-117 .